Reaction: H2O + N-Ethoxycarbonyl-D-phenylalanyl-L-prolyl-alpha-azalysine p-nitrophenyl ester <-> p-Nitrophenol + N-Ethoxycarbonyl-D-phenylalanyl-L-prolyl-alpha-azalysine (SABIO-RK)

Bos taurus: trypsin (EC 3.4.21.4).
  N-Ethoxycarbonyl-D-phenylalanyl-L-prolyl-alpha-azalysine p-nitrophenyl ester + H2O => N-Ethoxycarbonyl-D-phenylalanyl-L-prolyl-alpha-azalysine + p-Nitrophenol; rate law Michaelis-Menten; pH 6.2, 21 °C; concentration(unknown compound) 1e-06 M, Km(N-Ethoxycarbonyl-D-phenylalanyl-L-prolyl-alpha-azalysine p-nitrophenyl ester) 2.8e-05 M, kcat 0.22 s^-1, concentration(N-Ethoxycarbonyl-D-phenylalanyl-L-prolyl-alpha-azalysine p-nitrophenyl ester) 5e-06 to 0.001 M
Homo sapiens: plasmin (EC 3.4.21.7), PLG (P00747). Source: N-ethoxycarbonyl-D-phenylalanyl-L-prolyl-alpha-azalysine p-nitrophenyl ester: a novel, high selective and optimal chromogenic active site titrant for human and bovine alpha-, beta- and gamma-thrombin (PMID 8753800).
  N-Ethoxycarbonyl-D-phenylalanyl-L-prolyl-alpha-azalysine p-nitrophenyl ester + H2O => N-Ethoxycarbonyl-D-phenylalanyl-L-prolyl-alpha-azalysine + p-Nitrophenol; rate law Michaelis-Menten; pH 6.2, 21 °C; concentration(unknown compound) 1e-06 M, Km(N-Ethoxycarbonyl-D-phenylalanyl-L-prolyl-alpha-azalysine p-nitrophenyl ester) 9.1e-06 M, concentration(N-Ethoxycarbonyl-D-phenylalanyl-L-prolyl-alpha-azalysine p-nitrophenyl ester) 5e-06 to 0.001 M, kcat 0.011 s^-1
Sus scrofa: plasmin (EC 3.4.21.7).
  H2O + N-Ethoxycarbonyl-D-phenylalanyl-L-prolyl-alpha-azalysine p-nitrophenyl ester => p-Nitrophenol + N-Ethoxycarbonyl-D-phenylalanyl-L-prolyl-alpha-azalysine; rate law Michaelis-Menten; pH 6.2, 21 °C; Km(N-Ethoxycarbonyl-D-phenylalanyl-L-prolyl-alpha-azalysine p-nitrophenyl ester) 1.2e-05 M, concentration(unknown compound) 1e-06 M, kcat 6000 s^-1, concentration(N-Ethoxycarbonyl-D-phenylalanyl-L-prolyl-alpha-azalysine p-nitrophenyl ester) 5e-06 to 0.001 M